Relations of Homo sapiens ARSF in Comparative Toxicogenomics Database, through Pathway Commons
Pathway Commons computed the links between genes from records about chemicals. Many just mean that two genes share a chemical or a treatment in the cited papers.

ARSF is affected by CGP 52608 [PMID 28238834]; O-methyleugenol [PMID 32234424]; benzo[a]pyrene [PMID 27901495]; sodium arsenite [PMID 29301061].
ARSF is in a complex with RORA.